# Ikzf1 (IKAROS family zinc finger 1)

Organism: Mus musculus
Source: PhosphoSitePlus regulatory sites

Modified sites with a known effect (16):
- S13 phosphorylation: GQDMSQVsGKESPPV | function: molecular association, regulation; intracellular localization | other binding: DNA (disrupted) | PMID 18223295
- T23 phosphorylation: ESPPVSDtPDEGDEP | function: molecular association, regulation; intracellular localization | other binding: DNA (disrupted) | PMID 18223295
- K58 sumoylation: RGMGSNVkVETQSDE | function: molecular association, regulation | process: transcription, induced | protein binding: SIN3A (disrupted); SIN3B (disrupted); CHD-4 (disrupted); CTBP1 (disrupted) | PMID 15767674
- S63 phosphorylation: NVKVETQsDEENGRA | function: activity, inhibited | process: cell cycle regulation | other binding: DNA (disrupted) | PMID 15024069
- T140 phosphorylation: MVHKRSHtERPFQCN | process: transcription, altered | PMID 12464629
- S167 phosphorylation: LRHIKLHsGEKPFKC | function: intracellular localization | PMID 12464629
- S195 phosphorylation: TGHLRTHsVGKPHKC | function: intracellular localization | PMID 12464629
- S213 phosphorylation: GRSYKQRsSLEEHKE | domain zf-C2H2 | function: molecular association, regulation; intracellular localization | process: transcription, induced | other binding: DNA (induced) | note: nuclear localization, ITGA4, MDM1, EIF4E3, KIF23, TNFAIP8L2 DNA binding/transcription  inhibited by BTK siRNA | PMID 23977012
- S214 phosphorylation: RSYKQRSsLEEHKER | domain zf-C2H2 | function: molecular association, regulation; intracellular localization | process: transcription, induced | other binding: DNA (induced) | note: nuclear localization, ITGA4, MDM1, EIF4E3, KIF23, TNFAIP8L2 DNA binding/transcription  inhibited by BTK siRNA | PMID 23977012
- K239 sumoylation: PGVCPVIkEETNHNE | function: molecular association, regulation | process: transcription, induced | protein binding: SIN3A (disrupted); SIN3B (disrupted); CHD-4 (disrupted); CTBP1 (disrupted) | PMID 15767674
- S293 phosphorylation: LSDMPYDsANYEKED | function: molecular association, regulation; intracellular localization | other binding: DNA (disrupted) | PMID 18223295
- S384 phosphorylation: VSSEREAsPSNSCQD | function: activity, inhibited | process: cell cycle regulation | other binding: DNA (disrupted) | PMID 15024069
- S386 phosphorylation: SEREASPsNSCQDST | function: activity, inhibited | process: cell cycle regulation | other binding: DNA (disrupted) | PMID 15024069
- S388 phosphorylation: REASPSNsCQDSTDT | function: activity, inhibited | process: cell cycle regulation | other binding: DNA (disrupted) | PMID 15024069
- S392 phosphorylation: PSNSCQDsTDTESNA | function: activity, inhibited | process: cell cycle regulation | other binding: DNA (disrupted) | PMID 15024069
- T393 phosphorylation: SNSCQDStDTESNAE | function: activity, inhibited | process: cell cycle regulation | other binding: DNA (disrupted) | PMID 15024069

Protein type: C2H2-type zinc finger protein; DNA-binding; Transcription factor
UniProt: Q03267
